ITGA4: pathway-derived functional interactions
Reactome functional interaction network. Organism: Homo sapiens.

ITGA4 acts on [activation] JAML, SRC.
ITGA4 acts on [catalysis, same complex] FYN.
ITGA4 acts on and is acted on by [activation, catalysis, same complex, shared input] PTK2, PTK2B.
ITGA4 acts on and is acted on by [activation] PRKACA, PRKACB, PRKAR1A, PRKAR1B.
ITGA4 inhibits (-) [inhibition, same complex, shared input] JAM2, JAM3, VCAM1.
ITGA4 is acted on by [activation] RHOA.
ITGA4 is acted on by [expression control] ETS1.
ITGA4 is functionally linked, without direction, to [same complex, shared input] ABI1, ACTB, ACTBL2, ACTG1, ACTN1, ACTN2, ACTN4, CAV1, CD14, COL10A1, COL11A1, COL11A2, COL12A1, COL13A1, COL14A1, COL15A1, COL16A1, COL17A1, COL1A1, COL1A2, COL20A1, COL27A1, COL2A1, COL3A1, COL4A1, COL4A2, COL4A3, COL4A4, COL4A5, COL4A6, COL5A1, COL5A2, COL5A3, COL6A1, COL6A2, COL6A3, COL8A1, COL8A2, COL9A1, COL9A2, COL9A3, CSPG4, F13A1, FLNA, FLNB, FLT4, FN1, ITGB1, LAMA1, LAMA2, LAMA3, LAMA4, LAMA5, LAMB1, LAMB2, LAMB3, LAMB4, LAMC1, LAMC2, LAMC3, MADCAM1, MDK, MYH2, NTN4, PXN, SPP1, TGM2, THBS1, THBS2, TLN1, VCL, VEGFD, YWHAZ.
ITGA4 is functionally linked, without direction, to [same complex] ITGB2, ITGB4, ITGB5, ITGB6, ITGB7, ITGB8, ITGBL1.
ITGA4 is functionally linked, without direction, to [same reaction] PTPRA.
ITGA4 is functionally linked, without direction, to [shared input] ADAM28, CD81, IGSF8, LIMS1, PARVA, PARVB.